COQ4, Coq4p (Saccharomyces cerevisiae S288c)

Lipid-related gene in the LIPID MAPS Proteome Database (LMP006943). Gene ID 851785. UniProt O13525.

Synonyms: -
Function: Component of the coenzyme Q biosynthetic pathway. May play a role in organizing a multi-subunit COQ enzyme complex required for coenzyme Q biosynthesis. Required for steady-state levels of COQ3, COQ4, COQ6, COQ7 and COQ9 polypeptides. {ECO:0000255 HAMAP-Rule:MF_03111, ECO:0000269 PubMed:15548532, ECO:0000269 PubMed:17391640, ECO:0000269 PubMed:19022396}.
Pathway: Cofactor biosynthesis; ubiquinone biosynthesis. {ECO:0000255 HAMAP-Rule:MF_03111}.
Similarity: Belongs to the COQ4 family. {ECO:0000255 HAMAP- Rule:MF_03111}.
Subcellular Location: Mitochondrion inner membrane {ECO:0000255 HAMAP-Rule:MF_03111, ECO:0000269 PubMed:11469793, ECO:0000269 PubMed:14562095}; Peripheral membrane protein {ECO:0000255 HAMAP-Rule:MF_03111, ECO:0000269 PubMed:11469793, ECO:0000269 PubMed:14562095}; Matrix side {ECO:0000255 HAMAP- Rule:MF_03111, ECO:0000269 PubMed:11469793, ECO:0000269 PubMed:14562095}.
Subunit: Component of a multi-subunit COQ enzyme complex, composed of at least COQ3, COQ4, COQ5, COQ6, COQ7 and COQ9. Interacts with COQ3. {ECO:0000255 HAMAP-Rule:MF_03111, ECO:0000269 PubMed:15792955, ECO:0000269 PubMed:16624818, ECO:0000269 PubMed:17391640}.
GO process: ubiquinone biosynthetic process (IMP)
GO component: extrinsic component of mitochondrial inner membrane (IEA); mitochondrial inner membrane (IDA)
Domains: Ubiquinone biosynthesis protein Coq4; Ubiquinone biosynthesis protein Coq4, eukaryotes